# Putative uncharacterized protein DKFZp686F02235 (gene DKFZp686F02235, UniProt A5D9E0, BMDBP01675)

Organism: Bos taurus
Type: enzyme
General function: Involved in nucleic acid binding

## Associated metabolites
trans-Aconitic acid